Pathway figure: Recent therapeutic strategies for glaucoma
Paper: Microglial regulation of synaptic plasticity in transsynaptic degeneration of glaucoma. Yingying He, et al. Front Neurosci. 2026 May 28;20(NA). PMC13253533, F3
Possible Homo sapiens genes, matched automatically to the figure's text: C4A, C1S, C4B, C5, CNTF, NGF

Caption: Recent therapeutic strategies for glaucoma. In recent years, clinical therapeutic strategies for glaucoma have included targeting the complement system, supplementing neurotrophic factors, modulating mitochondrial energy metabolism, and regulating neuronal metabolic pathways
